Organism: Pseudomonas aeruginosa (strain ATCC 15692 / DSM 22644 / CIP 104116 / JCM 14847 / LMG 12228 / 1C / PRS 101 / PAO1)

Member: Ureidoglycolate lyase, gene allA (PA1514), UniProt Q9I3J9, EC 4.3.2.3
  (S)-ureidoglycolate = urea + glyoxylate [RHEA:11304]
  Cofactors: Ni(2+)
  Evidence for the pathway: by sequence model

Sub-pathway: (S)-ureidoglycolate from allantoate (aminidohydrolase route)
Step 1 of 1: Probable allantoicase, gene alc (PA1515), UniProt Q9I3J8, EC 3.5.3.4
  allantoate + H2O = (S)-ureidoglycolate + urea [RHEA:11016]
  Evidence for the pathway: by sequence model

Pathway: (S)-allantoin degradation (nitrogen metabolism) in Pseudomonas aeruginosa (strain ATCC 15692 / DSM 22644 / CIP 104116 / JCM 14847 / LMG 12228 / 1C / PRS 101 / PAO1).
